# Degarelix (INN/USAN)
KEGG drug D08901

Properties:
  Formula: C82H103ClN18O16
  Exact mass: 1630.7488
  Mol weight: 1632.26

Efficacy:
  Antineoplastic, Gonadotropin-releasing hormone receptor antagonist

Targets:
  GNRHR

Pathways of the targets:
  Neuroactive ligand-receptor interaction (hsa04080)
  GnRH signaling pathway (hsa04912)

Classification:
  Anatomical Therapeutic Chemical (ATC) classification > L ANTINEOPLASTIC AND IMMUNOMODULATING AGENTS > L02 ENDOCRINE THERAPY > L02B HORMONE ANTAGONISTS AND RELATED AGENTS > L02BX Other hormone antagonists and related agents > L02BX02 Degarelix
  Target-based classification of drugs > G Protein-coupled receptors > Rhodopsin family > Gonadotropin-releasing hormone > GNRHR

Comment:
  pituitary hormone-release inhibiting peptide
  Treatment of prostate cancer
  ATC code: L02BX02
  Chemical structure group: DG00736
  Product (DG00736): D09400<JP/US>

Cross-references:
  CAS: 214766-78-6
  PubChem: 96025584
  LigandBox: D08901
  NIKKAJI: J1.951.873F
